MNXR206382: reaction in the MetaNetX namespace

Reaction: 1-Alkenyl-2-acylglycerol (MNXM1563738) + phosphoethanolamine (MNXM187) + H(+) (MNXM1) = Plasmenylethanolamine (MNXM1564071) + H2O (WATER)
Mass and charge balanced.

The same reaction in each source database:
- VMH PLASMETHAPH: Water + Plasmenylethanolamine => 1-Alkenyl-2-acylglycerol + O-phosphonatoethanaminium(1-)
